Pathway figure: Curcumin regulated signaling networks
Paper: Phosphotyrosine profiling of curcumin-induced signaling. Gajanan Sathe, et al. Clin Proteomics. 2016;13:13. PMC4908701, F5
Automatic matches of the figure's words to Homo sapiens gene names (unchecked): TGFB1, PTK2, GRB2, SMAD7, CDK16, PXN, CTTN, MAPK12, PTK2B, CDC42, HNRNPU, CBL, RHOA, CDH1, PIK3R2, STAT3, FYN, EPHA2, HRAS, PKP4, ROCK2, MAPK1, TNK2, LYN, EPHB2, PAK6, TMX1, NRF1, SDCBP, LIFR, ERBB3, PRKG2, PRKCD, PRKCA, IL6ST, GAB1, ANKS1A, PPP1CA, CRKL, PPP1R12A, SHC1, SLC9A1, BAG3, CRK, LASP1, TJP2, PPP1CB
Automatic matches of the figure's words to Mus musculus gene names (unchecked): Tgfb1, Ptk2, Grb2, Smad7, Cdk16, Pxn, Cttn, Mapk12, Ptk2b, Cdc42, Hnrnpu, Cbl, Rhoa, Cdh1, Pik3r2, Stat3, Fyn, Epha2, Hras, Pkp4, Rock2, Mapk1, Tnk2, Lyn, Raf1, Ephb2, Pak6, Tmx1, Nrf1, Sdcbp, Lifr, Erbb3, Prkg2, Prkcd, Prkca, Il6st, Gab1, Ppp1ca, Crkl, Ppp1r12a, Shc1, Slc9a1, Bag3, Crk, Lasp1, Tjp2, Ppp1cb

Caption: Curcumin regulated signaling networks. a Pathway analysis of proteins differentially phosphorylated upon curcumin treatment indicated enrichment of focal adhesion pathway. Proteins identified in this study regulated by curcumin are represented in red (hyperphosphorylated) or green (hypophosphorylated). b Ingenuity network analysis of phosphoproteins regulated by curcumin reveals enrichment of NF-kB sub-network. Solid lines represent protein–protein interactions, dashed lines with an arrow represent enzymatic reactions and solid lines with an arrow represent both protein-protein interactions and enzymatic reactions
